Mss51, Ppargc1a mouse PMID:31921843
GO-CAM causal activity model. Organism: Mus musculus.

Activities:
1. activity of Mss51 [mutant phenotype: PMID 31921843]
   is causally upstream of or within step 2 (mitochondrion organization) [mutant phenotype: PMID 31921843]

2. mitochondrion organization
   occurs in: skeletal muscle [PMID 31921843]

3. activity of Mss51 [mutant phenotype: PMID 31921843]
   is causally upstream of or within response to activity [mutant phenotype: PMID 31921843]

4. activity of Ppargc1a [direct assay: PMID 31921843]
   is causally upstream of or within step 5 (mitochondrion organization) [direct assay: PMID 31921843]

5. mitochondrion organization
   occurs in: skeletal muscle [PMID 31921843]

Gene products: Mss51, Ppargc1a